A drug

[Properties]
  Component: Difenoxin hydrochloride, Atropine sulfate

[Efficacy]
  Antiperistaltic

This drug is Difenoxin hydrochloride and atropine sulfate.
KEGG drug D02128
Also called: Motofen (TN)

[Classification]
  USP drug classification > Gastrointestinal Agents > Anti-diarrheal Agents > Atropine Sulfate/ Difenoxin

[Comment]
  Product: D02128<US>

[Cross-references]
  PubChem: 7849189
  LigandBox: D02128
